Cld1p (UniProt N1P9W4) (part 10 of 13)

Organism: Saccharomyces cerevisiae S288C

Metabolites
CL(14:0/16:1(11Z)/18:1(9Z)/24:1(11Z)); CL(14:0/16:1(11Z)/18:1(9Z)/24:1(9Z)); CL(14:0/16:1(11Z)/20:0/20:0); CL(14:0/16:1(11Z)/20:0/20:1(11Z)); CL(14:0/16:1(11Z)/20:0/20:1(13Z)); CL(14:0/16:1(11Z)/20:0/22:0); CL(14:0/16:1(11Z)/20:0/22:1(11Z)); CL(14:0/16:1(11Z)/20:0/22:1(9Z)); CL(14:0/16:1(11Z)/20:1(11Z)/20:1(11Z)); CL(14:0/16:1(11Z)/20:1(11Z)/20:1(13Z)); CL(14:0/16:1(11Z)/20:1(11Z)/22:0); CL(14:0/16:1(11Z)/20:1(11Z)/22:1(11Z)); CL(14:0/16:1(11Z)/20:1(11Z)/22:1(9Z)); CL(14:0/16:1(11Z)/20:1(13Z)/20:1(11Z)); CL(14:0/16:1(11Z)/20:1(13Z)/20:1(13Z)); CL(14:0/16:1(11Z)/20:1(13Z)/22:0); CL(14:0/16:1(11Z)/20:1(13Z)/22:1(11Z)); CL(14:0/16:1(11Z)/20:1(13Z)/22:1(9Z)); CL(14:0/16:1(9Z)/14:0/16:1(11Z)); CL(14:0/16:1(9Z)/14:0/16:1(9Z)); CL(14:0/16:1(9Z)/16:1(11Z)/16:1(11Z)); CL(14:0/16:1(9Z)/16:1(11Z)/16:1(9Z)); CL(14:0/16:1(9Z)/16:1(11Z)/18:0); CL(14:0/16:1(9Z)/16:1(11Z)/18:1(11Z)); CL(14:0/16:1(9Z)/16:1(11Z)/18:1(9Z)); CL(14:0/16:1(9Z)/16:1(11Z)/20:0); CL(14:0/16:1(9Z)/16:1(11Z)/20:1(11Z)); CL(14:0/16:1(9Z)/16:1(11Z)/20:1(13Z)); CL(14:0/16:1(9Z)/16:1(11Z)/22:0); CL(14:0/16:1(9Z)/16:1(11Z)/22:1(11Z)); CL(14:0/16:1(9Z)/16:1(11Z)/22:1(9Z)); CL(14:0/16:1(9Z)/16:1(11Z)/24:0); CL(14:0/16:1(9Z)/16:1(11Z)/24:1(11Z)); CL(14:0/16:1(9Z)/16:1(11Z)/24:1(9Z)); CL(14:0/16:1(9Z)/16:1(11Z)/26:0); CL(14:0/16:1(9Z)/16:1(11Z)/26:1(11Z)); CL(14:0/16:1(9Z)/16:1(11Z)/26:1(9Z)); CL(14:0/16:1(9Z)/16:1(9Z)/16:1(11Z)); CL(14:0/16:1(9Z)/16:1(9Z)/16:1(9Z)); CL(14:0/16:1(9Z)/16:1(9Z)/18:0); CL(14:0/16:1(9Z)/16:1(9Z)/18:1(11Z)); CL(14:0/16:1(9Z)/16:1(9Z)/18:1(9Z)); CL(14:0/16:1(9Z)/16:1(9Z)/20:0); CL(14:0/16:1(9Z)/16:1(9Z)/20:1(11Z)); CL(14:0/16:1(9Z)/16:1(9Z)/20:1(13Z)); CL(14:0/16:1(9Z)/16:1(9Z)/22:0); CL(14:0/16:1(9Z)/16:1(9Z)/22:1(11Z)); CL(14:0/16:1(9Z)/16:1(9Z)/22:1(9Z)); CL(14:0/16:1(9Z)/16:1(9Z)/24:0); CL(14:0/16:1(9Z)/16:1(9Z)/24:1(11Z)); CL(14:0/16:1(9Z)/16:1(9Z)/24:1(9Z)); CL(14:0/16:1(9Z)/16:1(9Z)/26:0); CL(14:0/16:1(9Z)/16:1(9Z)/26:1(11Z)); CL(14:0/16:1(9Z)/16:1(9Z)/26:1(9Z)); CL(14:0/16:1(9Z)/18:0/18:0); CL(14:0/16:1(9Z)/18:0/18:1(11Z)); CL(14:0/16:1(9Z)/18:0/18:1(9Z)); CL(14:0/16:1(9Z)/18:0/20:0); CL(14:0/16:1(9Z)/18:0/20:1(11Z)); CL(14:0/16:1(9Z)/18:0/20:1(13Z)); CL(14:0/16:1(9Z)/18:0/22:0); CL(14:0/16:1(9Z)/18:0/22:1(11Z)); CL(14:0/16:1(9Z)/18:0/22:1(9Z)); CL(14:0/16:1(9Z)/18:0/24:0); CL(14:0/16:1(9Z)/18:0/24:1(11Z)); CL(14:0/16:1(9Z)/18:0/24:1(9Z)); CL(14:0/16:1(9Z)/18:1(11Z)/18:1(11Z)); CL(14:0/16:1(9Z)/18:1(11Z)/18:1(9Z)); CL(14:0/16:1(9Z)/18:1(11Z)/20:0); CL(14:0/16:1(9Z)/18:1(11Z)/20:1(11Z)); CL(14:0/16:1(9Z)/18:1(11Z)/20:1(13Z)); CL(14:0/16:1(9Z)/18:1(11Z)/22:0); CL(14:0/16:1(9Z)/18:1(11Z)/22:1(11Z)); CL(14:0/16:1(9Z)/18:1(11Z)/22:1(9Z)); CL(14:0/16:1(9Z)/18:1(11Z)/24:0); CL(14:0/16:1(9Z)/18:1(11Z)/24:1(11Z)); CL(14:0/16:1(9Z)/18:1(11Z)/24:1(9Z)); CL(14:0/16:1(9Z)/18:1(9Z)/18:1(11Z)); CL(14:0/16:1(9Z)/18:1(9Z)/18:1(9Z)); CL(14:0/16:1(9Z)/18:1(9Z)/20:0); CL(14:0/16:1(9Z)/18:1(9Z)/20:1(11Z)); CL(14:0/16:1(9Z)/18:1(9Z)/20:1(13Z)); CL(14:0/16:1(9Z)/18:1(9Z)/22:0); CL(14:0/16:1(9Z)/18:1(9Z)/22:1(11Z)); CL(14:0/16:1(9Z)/18:1(9Z)/22:1(9Z)); CL(14:0/16:1(9Z)/18:1(9Z)/24:0); CL(14:0/16:1(9Z)/18:1(9Z)/24:1(11Z)); CL(14:0/16:1(9Z)/18:1(9Z)/24:1(9Z)); CL(14:0/16:1(9Z)/20:0/20:0); CL(14:0/16:1(9Z)/20:0/20:1(11Z)); CL(14:0/16:1(9Z)/20:0/20:1(13Z)); CL(14:0/16:1(9Z)/20:0/22:0); CL(14:0/16:1(9Z)/20:0/22:1(11Z)); CL(14:0/16:1(9Z)/20:0/22:1(9Z)); CL(14:0/16:1(9Z)/20:1(11Z)/20:1(11Z)); CL(14:0/16:1(9Z)/20:1(11Z)/20:1(13Z)); CL(14:0/16:1(9Z)/20:1(11Z)/22:0); CL(14:0/16:1(9Z)/20:1(11Z)/22:1(11Z)); CL(14:0/16:1(9Z)/20:1(11Z)/22:1(9Z)); CL(14:0/16:1(9Z)/20:1(13Z)/20:1(11Z)); CL(14:0/16:1(9Z)/20:1(13Z)/20:1(13Z)); CL(14:0/16:1(9Z)/20:1(13Z)/22:0); CL(14:0/16:1(9Z)/20:1(13Z)/22:1(11Z)); CL(14:0/16:1(9Z)/20:1(13Z)/22:1(9Z)); CL(14:0/18:0/14:0/18:0); CL(14:0/18:0/18:0/18:0); CL(14:0/18:0/18:0/18:1(11Z)); CL(14:0/18:0/18:0/18:1(9Z)); CL(14:0/18:0/18:0/20:0); CL(14:0/18:0/18:0/20:1(11Z)); CL(14:0/18:0/18:0/20:1(13Z)); CL(14:0/18:0/18:0/22:0); CL(14:0/18:0/18:0/22:1(11Z)); CL(14:0/18:0/18:0/22:1(9Z)); CL(14:0/18:0/18:1(11Z)/18:1(11Z)); CL(14:0/18:0/18:1(11Z)/18:1(9Z)); CL(14:0/18:0/18:1(11Z)/20:0); CL(14:0/18:0/18:1(11Z)/20:1(11Z)); CL(14:0/18:0/18:1(11Z)/20:1(13Z)); CL(14:0/18:0/18:1(11Z)/22:0); CL(14:0/18:0/18:1(11Z)/22:1(11Z)); CL(14:0/18:0/18:1(11Z)/22:1(9Z)); CL(14:0/18:0/18:1(9Z)/18:1(11Z)); CL(14:0/18:0/18:1(9Z)/18:1(9Z)); CL(14:0/18:0/18:1(9Z)/20:0); CL(14:0/18:0/18:1(9Z)/20:1(11Z)); CL(14:0/18:0/18:1(9Z)/20:1(13Z)); CL(14:0/18:0/18:1(9Z)/22:0); CL(14:0/18:0/18:1(9Z)/22:1(11Z)); CL(14:0/18:0/18:1(9Z)/22:1(9Z)); CL(14:0/18:0/20:0/20:0); CL(14:0/18:0/20:0/20:1(11Z)); CL(14:0/18:0/20:0/20:1(13Z)); CL(14:0/18:0/20:1(11Z)/20:1(11Z)); CL(14:0/18:0/20:1(11Z)/20:1(13Z)); CL(14:0/18:0/20:1(13Z)/20:1(11Z)); CL(14:0/18:0/20:1(13Z)/20:1(13Z)); CL(14:0/18:1(11Z)/14:0/18:1(11Z)); CL(14:0/18:1(11Z)/14:0/18:1(9Z)); CL(14:0/18:1(11Z)/18:1(11Z)/18:1(11Z)); CL(14:0/18:1(11Z)/18:1(11Z)/18:1(9Z)); CL(14:0/18:1(11Z)/18:1(11Z)/20:0); CL(14:0/18:1(11Z)/18:1(11Z)/20:1(11Z)); CL(14:0/18:1(11Z)/18:1(11Z)/20:1(13Z)); CL(14:0/18:1(11Z)/18:1(11Z)/22:0); CL(14:0/18:1(11Z)/18:1(11Z)/22:1(11Z)); CL(14:0/18:1(11Z)/18:1(11Z)/22:1(9Z)); CL(14:0/18:1(11Z)/18:1(9Z)/18:1(11Z)); CL(14:0/18:1(11Z)/18:1(9Z)/18:1(9Z)); CL(14:0/18:1(11Z)/18:1(9Z)/20:0); CL(14:0/18:1(11Z)/18:1(9Z)/20:1(11Z)); CL(14:0/18:1(11Z)/18:1(9Z)/20:1(13Z)); CL(14:0/18:1(11Z)/18:1(9Z)/22:0); CL(14:0/18:1(11Z)/18:1(9Z)/22:1(11Z)); CL(14:0/18:1(11Z)/18:1(9Z)/22:1(9Z)); CL(14:0/18:1(11Z)/20:0/20:0); CL(14:0/18:1(11Z)/20:0/20:1(11Z)); CL(14:0/18:1(11Z)/20:0/20:1(13Z)); CL(14:0/18:1(11Z)/20:1(11Z)/20:1(11Z)); CL(14:0/18:1(11Z)/20:1(11Z)/20:1(13Z)); CL(14:0/18:1(11Z)/20:1(13Z)/20:1(11Z)); CL(14:0/18:1(11Z)/20:1(13Z)/20:1(13Z)); CL(14:0/18:1(9Z)/14:0/18:1(11Z)); CL(14:0/18:1(9Z)/14:0/18:1(9Z)); CL(14:0/18:1(9Z)/18:1(11Z)/18:1(11Z)); CL(14:0/18:1(9Z)/18:1(11Z)/18:1(9Z)); CL(14:0/18:1(9Z)/18:1(11Z)/20:0); CL(14:0/18:1(9Z)/18:1(11Z)/20:1(11Z)); CL(14:0/18:1(9Z)/18:1(11Z)/20:1(13Z)); CL(14:0/18:1(9Z)/18:1(11Z)/22:0); CL(14:0/18:1(9Z)/18:1(11Z)/22:1(11Z)); CL(14:0/18:1(9Z)/18:1(11Z)/22:1(9Z)); CL(14:0/18:1(9Z)/18:1(9Z)/18:1(11Z)); CL(14:0/18:1(9Z)/18:1(9Z)/18:1(9Z)); CL(14:0/18:1(9Z)/18:1(9Z)/20:0); CL(14:0/18:1(9Z)/18:1(9Z)/20:1(11Z)); CL(14:0/18:1(9Z)/18:1(9Z)/20:1(13Z)); CL(14:0/18:1(9Z)/18:1(9Z)/22:0); CL(14:0/18:1(9Z)/18:1(9Z)/22:1(11Z)); CL(14:0/18:1(9Z)/18:1(9Z)/22:1(9Z)); CL(14:0/18:1(9Z)/20:0/20:0); CL(14:0/18:1(9Z)/20:0/20:1(11Z)); CL(14:0/18:1(9Z)/20:0/20:1(13Z)); CL(14:0/18:1(9Z)/20:1(11Z)/20:1(11Z)); CL(14:0/18:1(9Z)/20:1(11Z)/20:1(13Z)); CL(14:0/18:1(9Z)/20:1(13Z)/20:1(11Z)); CL(14:0/18:1(9Z)/20:1(13Z)/20:1(13Z)); CL(14:0/20:0/14:0/20:0); CL(14:0/20:1(11Z)/14:0/20:1(11Z)); CL(14:0/20:1(11Z)/14:0/20:1(13Z)); CL(14:0/20:1(13Z)/14:0/20:1(11Z)); CL(14:0/20:1(13Z)/14:0/20:1(13Z)); CL(14:0/22:0/14:0/22:0); CL(14:0/22:1(11Z)/14:0/22:1(11Z)); CL(14:0/22:1(11Z)/14:0/22:1(9Z)); CL(14:0/22:1(9Z)/14:0/22:1(11Z)); CL(14:0/22:1(9Z)/14:0/22:1(9Z)); CL(14:1(11Z)/14:1(11Z)/14:1(11Z)/18:0); CL(14:1(11Z)/14:1(11Z)/14:1(11Z)/18:1(11Z)); CL(14:1(11Z)/14:1(11Z)/14:1(11Z)/18:1(9Z)); CL(14:1(11Z)/14:1(11Z)/14:1(11Z)/20:0); CL(14:1(11Z)/14:1(11Z)/14:1(11Z)/20:1(11Z)); CL(14:1(11Z)/14:1(11Z)/14:1(11Z)/20:1(13Z)); CL(14:1(11Z)/14:1(11Z)/14:1(11Z)/22:0); CL(14:1(11Z)/14:1(11Z)/14:1(11Z)/22:1(11Z)); CL(14:1(11Z)/14:1(11Z)/14:1(11Z)/22:1(9Z)); CL(14:1(11Z)/14:1(11Z)/14:1(11Z)/24:0); CL(14:1(11Z)/14:1(11Z)/14:1(11Z)/24:1(11Z)); CL(14:1(11Z)/14:1(11Z)/14:1(11Z)/24:1(9Z)); CL(14:1(11Z)/14:1(11Z)/14:1(11Z)/26:0); CL(14:1(11Z)/14:1(11Z)/14:1(11Z)/26:1(11Z)); CL(14:1(11Z)/14:1(11Z)/14:1(11Z)/26:1(9Z)); CL(14:1(11Z)/14:1(11Z)/14:1(11Z)/28:0); CL(14:1(11Z)/14:1(11Z)/14:1(11Z)/28:1(11Z)); CL(14:1(11Z)/14:1(11Z)/14:1(11Z)/28:1(9Z)); CL(14:1(11Z)/14:1(11Z)/14:1(11Z)/30:0); CL(14:1(11Z)/14:1(11Z)/14:1(9Z)/18:0); CL(14:1(11Z)/14:1(11Z)/14:1(9Z)/18:1(11Z)); CL(14:1(11Z)/14:1(11Z)/14:1(9Z)/18:1(9Z)); CL(14:1(11Z)/14:1(11Z)/14:1(9Z)/20:0); CL(14:1(11Z)/14:1(11Z)/14:1(9Z)/20:1(11Z)); CL(14:1(11Z)/14:1(11Z)/14:1(9Z)/20:1(13Z)); CL(14:1(11Z)/14:1(11Z)/14:1(9Z)/22:0); CL(14:1(11Z)/14:1(11Z)/14:1(9Z)/22:1(11Z)); CL(14:1(11Z)/14:1(11Z)/14:1(9Z)/22:1(9Z)); CL(14:1(11Z)/14:1(11Z)/14:1(9Z)/24:0); CL(14:1(11Z)/14:1(11Z)/14:1(9Z)/24:1(11Z)); CL(14:1(11Z)/14:1(11Z)/14:1(9Z)/24:1(9Z)); CL(14:1(11Z)/14:1(11Z)/14:1(9Z)/26:0); CL(14:1(11Z)/14:1(11Z)/14:1(9Z)/26:1(11Z)); CL(14:1(11Z)/14:1(11Z)/14:1(9Z)/26:1(9Z)); CL(14:1(11Z)/14:1(11Z)/14:1(9Z)/28:0); CL(14:1(11Z)/14:1(11Z)/14:1(9Z)/28:1(11Z)); CL(14:1(11Z)/14:1(11Z)/14:1(9Z)/28:1(9Z)); CL(14:1(11Z)/14:1(11Z)/14:1(9Z)/30:0); CL(14:1(11Z)/14:1(11Z)/15:0/23:1(11Z)); CL(14:1(11Z)/14:1(11Z)/15:0/23:1(9Z)); CL(14:1(11Z)/14:1(11Z)/15:0/25:0); CL(14:1(11Z)/14:1(11Z)/15:0/25:1(11Z)); CL(14:1(11Z)/14:1(11Z)/15:0/25:1(9Z)); CL(14:1(11Z)/14:1(11Z)/15:0/27:0); CL(14:1(11Z)/14:1(11Z)/15:0/27:1(11Z)); CL(14:1(11Z)/14:1(11Z)/15:0/27:1(9Z)); CL(14:1(11Z)/14:1(11Z)/15:0/29:0); CL(14:1(11Z)/14:1(11Z)/15:1(11Z)/23:1(11Z)); CL(14:1(11Z)/14:1(11Z)/15:1(11Z)/23:1(9Z)); CL(14:1(11Z)/14:1(11Z)/15:1(11Z)/25:0); CL(14:1(11Z)/14:1(11Z)/15:1(11Z)/25:1(11Z)); CL(14:1(11Z)/14:1(11Z)/15:1(11Z)/25:1(9Z)); CL(14:1(11Z)/14:1(11Z)/15:1(11Z)/27:0); CL(14:1(11Z)/14:1(11Z)/15:1(11Z)/27:1(11Z)); CL(14:1(11Z)/14:1(11Z)/15:1(11Z)/27:1(9Z)); CL(14:1(11Z)/14:1(11Z)/15:1(11Z)/29:0); CL(14:1(11Z)/14:1(11Z)/15:1(9Z)/23:1(11Z)); CL(14:1(11Z)/14:1(11Z)/15:1(9Z)/23:1(9Z)); CL(14:1(11Z)/14:1(11Z)/15:1(9Z)/25:0); CL(14:1(11Z)/14:1(11Z)/15:1(9Z)/25:1(11Z)); CL(14:1(11Z)/14:1(11Z)/15:1(9Z)/25:1(9Z)); CL(14:1(11Z)/14:1(11Z)/15:1(9Z)/27:0); CL(14:1(11Z)/14:1(11Z)/15:1(9Z)/27:1(11Z)); CL(14:1(11Z)/14:1(11Z)/15:1(9Z)/27:1(9Z)); CL(14:1(11Z)/14:1(11Z)/15:1(9Z)/29:0); CL(14:1(11Z)/14:1(11Z)/16:0/16:1(11Z)); CL(14:1(11Z)/14:1(11Z)/16:0/16:1(9Z)); CL(14:1(11Z)/14:1(11Z)/16:0/18:0); CL(14:1(11Z)/14:1(11Z)/16:0/18:1(11Z)); CL(14:1(11Z)/14:1(11Z)/16:0/18:1(9Z)); CL(14:1(11Z)/14:1(11Z)/16:0/20:0); CL(14:1(11Z)/14:1(11Z)/16:0/20:1(11Z)); CL(14:1(11Z)/14:1(11Z)/16:0/20:1(13Z)); CL(14:1(11Z)/14:1(11Z)/16:0/22:0); CL(14:1(11Z)/14:1(11Z)/16:0/22:1(11Z)); CL(14:1(11Z)/14:1(11Z)/16:0/22:1(9Z)); CL(14:1(11Z)/14:1(11Z)/16:0/24:0); CL(14:1(11Z)/14:1(11Z)/16:0/24:1(11Z)); CL(14:1(11Z)/14:1(11Z)/16:0/24:1(9Z)); CL(14:1(11Z)/14:1(11Z)/16:0/26:0); CL(14:1(11Z)/14:1(11Z)/16:0/26:1(11Z)); CL(14:1(11Z)/14:1(11Z)/16:0/26:1(9Z)); CL(14:1(11Z)/14:1(11Z)/16:0/28:0); CL(14:1(11Z)/14:1(11Z)/16:0/28:1(11Z)); CL(14:1(11Z)/14:1(11Z)/16:0/28:1(9Z)); CL(14:1(11Z)/14:1(11Z)/16:1(11Z)/18:0); CL(14:1(11Z)/14:1(11Z)/16:1(11Z)/18:1(11Z)); CL(14:1(11Z)/14:1(11Z)/16:1(11Z)/18:1(9Z)); CL(14:1(11Z)/14:1(11Z)/16:1(11Z)/20:0); CL(14:1(11Z)/14:1(11Z)/16:1(11Z)/20:1(11Z)); CL(14:1(11Z)/14:1(11Z)/16:1(11Z)/20:1(13Z)); CL(14:1(11Z)/14:1(11Z)/16:1(11Z)/22:0); CL(14:1(11Z)/14:1(11Z)/16:1(11Z)/22:1(11Z)); CL(14:1(11Z)/14:1(11Z)/16:1(11Z)/22:1(9Z)); CL(14:1(11Z)/14:1(11Z)/16:1(11Z)/24:0); CL(14:1(11Z)/14:1(11Z)/16:1(11Z)/24:1(11Z)); CL(14:1(11Z)/14:1(11Z)/16:1(11Z)/24:1(9Z)); CL(14:1(11Z)/14:1(11Z)/16:1(11Z)/26:0); CL(14:1(11Z)/14:1(11Z)/16:1(11Z)/26:1(11Z)); CL(14:1(11Z)/14:1(11Z)/16:1(11Z)/26:1(9Z)); CL(14:1(11Z)/14:1(11Z)/16:1(11Z)/28:0); CL(14:1(11Z)/14:1(11Z)/16:1(11Z)/28:1(11Z)); CL(14:1(11Z)/14:1(11Z)/16:1(11Z)/28:1(9Z)); CL(14:1(11Z)/14:1(11Z)/16:1(9Z)/18:0); CL(14:1(11Z)/14:1(11Z)/16:1(9Z)/18:1(11Z)); CL(14:1(11Z)/14:1(11Z)/16:1(9Z)/18:1(9Z)); CL(14:1(11Z)/14:1(11Z)/16:1(9Z)/20:0); CL(14:1(11Z)/14:1(11Z)/16:1(9Z)/20:1(11Z)); CL(14:1(11Z)/14:1(11Z)/16:1(9Z)/20:1(13Z)); CL(14:1(11Z)/14:1(11Z)/16:1(9Z)/22:0); CL(14:1(11Z)/14:1(11Z)/16:1(9Z)/22:1(11Z)); CL(14:1(11Z)/14:1(11Z)/16:1(9Z)/22:1(9Z)); CL(14:1(11Z)/14:1(11Z)/16:1(9Z)/24:0); CL(14:1(11Z)/14:1(11Z)/16:1(9Z)/24:1(11Z)); CL(14:1(11Z)/14:1(11Z)/16:1(9Z)/24:1(9Z)); CL(14:1(11Z)/14:1(11Z)/16:1(9Z)/26:0); CL(14:1(11Z)/14:1(11Z)/16:1(9Z)/26:1(11Z)); CL(14:1(11Z)/14:1(11Z)/16:1(9Z)/26:1(9Z)); CL(14:1(11Z)/14:1(11Z)/16:1(9Z)/28:0); CL(14:1(11Z)/14:1(11Z)/16:1(9Z)/28:1(11Z)); CL(14:1(11Z)/14:1(11Z)/16:1(9Z)/28:1(9Z)); CL(14:1(11Z)/14:1(11Z)/18:0/18:1(11Z)); CL(14:1(11Z)/14:1(11Z)/18:0/18:1(9Z)); CL(14:1(11Z)/14:1(11Z)/18:0/20:0); CL(14:1(11Z)/14:1(11Z)/18:0/20:1(11Z)); CL(14:1(11Z)/14:1(11Z)/18:0/20:1(13Z)); CL(14:1(11Z)/14:1(11Z)/18:0/22:0); CL(14:1(11Z)/14:1(11Z)/18:0/22:1(11Z)); CL(14:1(11Z)/14:1(11Z)/18:0/22:1(9Z)); CL(14:1(11Z)/14:1(11Z)/18:0/24:0); CL(14:1(11Z)/14:1(11Z)/18:0/24:1(11Z)); CL(14:1(11Z)/14:1(11Z)/18:0/24:1(9Z)); CL(14:1(11Z)/14:1(11Z)/18:0/26:0); CL(14:1(11Z)/14:1(11Z)/18:0/26:1(11Z)); CL(14:1(11Z)/14:1(11Z)/18:0/26:1(9Z)); CL(14:1(11Z)/14:1(11Z)/18:1(11Z)/20:0); CL(14:1(11Z)/14:1(11Z)/18:1(11Z)/20:1(11Z)); CL(14:1(11Z)/14:1(11Z)/18:1(11Z)/20:1(13Z)); CL(14:1(11Z)/14:1(11Z)/18:1(11Z)/22:0); CL(14:1(11Z)/14:1(11Z)/18:1(11Z)/22:1(11Z)); CL(14:1(11Z)/14:1(11Z)/18:1(11Z)/22:1(9Z)); CL(14:1(11Z)/14:1(11Z)/18:1(11Z)/24:0); CL(14:1(11Z)/14:1(11Z)/18:1(11Z)/24:1(11Z)); CL(14:1(11Z)/14:1(11Z)/18:1(11Z)/24:1(9Z)); CL(14:1(11Z)/14:1(11Z)/18:1(11Z)/26:0); CL(14:1(11Z)/14:1(11Z)/18:1(11Z)/26:1(11Z)); CL(14:1(11Z)/14:1(11Z)/18:1(11Z)/26:1(9Z)); CL(14:1(11Z)/14:1(11Z)/18:1(9Z)/20:0); CL(14:1(11Z)/14:1(11Z)/18:1(9Z)/20:1(11Z)); CL(14:1(11Z)/14:1(11Z)/18:1(9Z)/20:1(13Z)); CL(14:1(11Z)/14:1(11Z)/18:1(9Z)/22:0); CL(14:1(11Z)/14:1(11Z)/18:1(9Z)/22:1(11Z)); CL(14:1(11Z)/14:1(11Z)/18:1(9Z)/22:1(9Z)); CL(14:1(11Z)/14:1(11Z)/18:1(9Z)/24:0); CL(14:1(11Z)/14:1(11Z)/18:1(9Z)/24:1(11Z)); CL(14:1(11Z)/14:1(11Z)/18:1(9Z)/24:1(9Z)); CL(14:1(11Z)/14:1(11Z)/18:1(9Z)/26:0); CL(14:1(11Z)/14:1(11Z)/18:1(9Z)/26:1(11Z)); CL(14:1(11Z)/14:1(11Z)/18:1(9Z)/26:1(9Z)); CL(14:1(11Z)/14:1(11Z)/20:0/20:1(11Z)); CL(14:1(11Z)/14:1(11Z)/20:0/20:1(13Z)); CL(14:1(11Z)/14:1(11Z)/20:0/22:0); CL(14:1(11Z)/14:1(11Z)/20:0/22:1(11Z)); CL(14:1(11Z)/14:1(11Z)/20:0/22:1(9Z)); CL(14:1(11Z)/14:1(11Z)/20:0/24:0); CL(14:1(11Z)/14:1(11Z)/20:0/24:1(11Z)); CL(14:1(11Z)/14:1(11Z)/20:0/24:1(9Z)); CL(14:1(11Z)/14:1(11Z)/20:1(11Z)/22:0); CL(14:1(11Z)/14:1(11Z)/20:1(11Z)/22:1(11Z)); CL(14:1(11Z)/14:1(11Z)/20:1(11Z)/22:1(9Z)); CL(14:1(11Z)/14:1(11Z)/20:1(11Z)/24:0); CL(14:1(11Z)/14:1(11Z)/20:1(11Z)/24:1(11Z)); CL(14:1(11Z)/14:1(11Z)/20:1(11Z)/24:1(9Z)); CL(14:1(11Z)/14:1(11Z)/20:1(13Z)/22:0); CL(14:1(11Z)/14:1(11Z)/20:1(13Z)/22:1(11Z)); CL(14:1(11Z)/14:1(11Z)/20:1(13Z)/22:1(9Z)); CL(14:1(11Z)/14:1(11Z)/20:1(13Z)/24:0); CL(14:1(11Z)/14:1(11Z)/20:1(13Z)/24:1(11Z)); CL(14:1(11Z)/14:1(11Z)/20:1(13Z)/24:1(9Z)); CL(14:1(11Z)/14:1(11Z)/22:0/22:1(11Z)); CL(14:1(11Z)/14:1(11Z)/22:0/22:1(9Z)); CL(14:1(11Z)/14:1(9Z)/14:1(11Z)/18:0); CL(14:1(11Z)/14:1(9Z)/14:1(11Z)/18:1(11Z)); CL(14:1(11Z)/14:1(9Z)/14:1(11Z)/18:1(9Z)); CL(14:1(11Z)/14:1(9Z)/14:1(11Z)/20:0); CL(14:1(11Z)/14:1(9Z)/14:1(11Z)/20:1(11Z)); CL(14:1(11Z)/14:1(9Z)/14:1(11Z)/20:1(13Z)); CL(14:1(11Z)/14:1(9Z)/14:1(11Z)/22:0); CL(14:1(11Z)/14:1(9Z)/14:1(11Z)/22:1(11Z)); CL(14:1(11Z)/14:1(9Z)/14:1(11Z)/22:1(9Z)); CL(14:1(11Z)/14:1(9Z)/14:1(11Z)/24:0); CL(14:1(11Z)/14:1(9Z)/14:1(11Z)/24:1(11Z)); CL(14:1(11Z)/14:1(9Z)/14:1(11Z)/24:1(9Z)); CL(14:1(11Z)/14:1(9Z)/14:1(11Z)/26:0); CL(14:1(11Z)/14:1(9Z)/14:1(11Z)/26:1(11Z)); CL(14:1(11Z)/14:1(9Z)/14:1(11Z)/26:1(9Z)); CL(14:1(11Z)/14:1(9Z)/14:1(11Z)/28:0); CL(14:1(11Z)/14:1(9Z)/14:1(11Z)/28:1(11Z)); CL(14:1(11Z)/14:1(9Z)/14:1(11Z)/28:1(9Z)); CL(14:1(11Z)/14:1(9Z)/14:1(11Z)/30:0); CL(14:1(11Z)/14:1(9Z)/14:1(9Z)/18:0); CL(14:1(11Z)/14:1(9Z)/14:1(9Z)/18:1(11Z)); CL(14:1(11Z)/14:1(9Z)/14:1(9Z)/18:1(9Z)); CL(14:1(11Z)/14:1(9Z)/14:1(9Z)/20:0); CL(14:1(11Z)/14:1(9Z)/14:1(9Z)/20:1(11Z)); CL(14:1(11Z)/14:1(9Z)/14:1(9Z)/20:1(13Z)); CL(14:1(11Z)/14:1(9Z)/14:1(9Z)/22:0); CL(14:1(11Z)/14:1(9Z)/14:1(9Z)/22:1(11Z)); CL(14:1(11Z)/14:1(9Z)/14:1(9Z)/22:1(9Z)); CL(14:1(11Z)/14:1(9Z)/14:1(9Z)/24:0); CL(14:1(11Z)/14:1(9Z)/14:1(9Z)/24:1(11Z)); CL(14:1(11Z)/14:1(9Z)/14:1(9Z)/24:1(9Z)); CL(14:1(11Z)/14:1(9Z)/14:1(9Z)/26:0); CL(14:1(11Z)/14:1(9Z)/14:1(9Z)/26:1(11Z)); CL(14:1(11Z)/14:1(9Z)/14:1(9Z)/26:1(9Z)); CL(14:1(11Z)/14:1(9Z)/14:1(9Z)/28:0); CL(14:1(11Z)/14:1(9Z)/14:1(9Z)/28:1(11Z)); CL(14:1(11Z)/14:1(9Z)/14:1(9Z)/28:1(9Z)); CL(14:1(11Z)/14:1(9Z)/14:1(9Z)/30:0); CL(14:1(11Z)/14:1(9Z)/15:0/23:1(11Z)); CL(14:1(11Z)/14:1(9Z)/15:0/23:1(9Z)); CL(14:1(11Z)/14:1(9Z)/15:0/25:0); CL(14:1(11Z)/14:1(9Z)/15:0/25:1(11Z)); CL(14:1(11Z)/14:1(9Z)/15:0/25:1(9Z)); CL(14:1(11Z)/14:1(9Z)/15:0/27:0); CL(14:1(11Z)/14:1(9Z)/15:0/27:1(11Z)); CL(14:1(11Z)/14:1(9Z)/15:0/27:1(9Z)); CL(14:1(11Z)/14:1(9Z)/15:0/29:0); CL(14:1(11Z)/14:1(9Z)/15:1(11Z)/23:1(11Z)); CL(14:1(11Z)/14:1(9Z)/15:1(11Z)/23:1(9Z)); CL(14:1(11Z)/14:1(9Z)/15:1(11Z)/25:0); CL(14:1(11Z)/14:1(9Z)/15:1(11Z)/25:1(11Z)); CL(14:1(11Z)/14:1(9Z)/15:1(11Z)/25:1(9Z)); CL(14:1(11Z)/14:1(9Z)/15:1(11Z)/27:0); CL(14:1(11Z)/14:1(9Z)/15:1(11Z)/27:1(11Z)); CL(14:1(11Z)/14:1(9Z)/15:1(11Z)/27:1(9Z)); CL(14:1(11Z)/14:1(9Z)/15:1(11Z)/29:0); CL(14:1(11Z)/14:1(9Z)/15:1(9Z)/23:1(11Z)); CL(14:1(11Z)/14:1(9Z)/15:1(9Z)/23:1(9Z)); CL(14:1(11Z)/14:1(9Z)/15:1(9Z)/25:0); CL(14:1(11Z)/14:1(9Z)/15:1(9Z)/25:1(11Z)); CL(14:1(11Z)/14:1(9Z)/15:1(9Z)/25:1(9Z)); CL(14:1(11Z)/14:1(9Z)/15:1(9Z)/27:0); CL(14:1(11Z)/14:1(9Z)/15:1(9Z)/27:1(11Z)); CL(14:1(11Z)/14:1(9Z)/15:1(9Z)/27:1(9Z)); CL(14:1(11Z)/14:1(9Z)/15:1(9Z)/29:0); CL(14:1(11Z)/14:1(9Z)/16:0/16:1(11Z)); CL(14:1(11Z)/14:1(9Z)/16:0/16:1(9Z)); CL(14:1(11Z)/14:1(9Z)/16:0/18:0); CL(14:1(11Z)/14:1(9Z)/16:0/18:1(11Z)); CL(14:1(11Z)/14:1(9Z)/16:0/18:1(9Z)); CL(14:1(11Z)/14:1(9Z)/16:0/20:0); CL(14:1(11Z)/14:1(9Z)/16:0/20:1(11Z)); CL(14:1(11Z)/14:1(9Z)/16:0/20:1(13Z)); CL(14:1(11Z)/14:1(9Z)/16:0/22:0); CL(14:1(11Z)/14:1(9Z)/16:0/22:1(11Z)); CL(14:1(11Z)/14:1(9Z)/16:0/22:1(9Z)); CL(14:1(11Z)/14:1(9Z)/16:0/24:0); CL(14:1(11Z)/14:1(9Z)/16:0/24:1(11Z)); CL(14:1(11Z)/14:1(9Z)/16:0/24:1(9Z)); CL(14:1(11Z)/14:1(9Z)/16:0/26:0); CL(14:1(11Z)/14:1(9Z)/16:0/26:1(11Z)); CL(14:1(11Z)/14:1(9Z)/16:0/26:1(9Z)); CL(14:1(11Z)/14:1(9Z)/16:0/28:0); CL(14:1(11Z)/14:1(9Z)/16:0/28:1(11Z)); CL(14:1(11Z)/14:1(9Z)/16:0/28:1(9Z)); CL(14:1(11Z)/14:1(9Z)/16:1(11Z)/18:0); CL(14:1(11Z)/14:1(9Z)/16:1(11Z)/18:1(11Z)); CL(14:1(11Z)/14:1(9Z)/16:1(11Z)/18:1(9Z)); CL(14:1(11Z)/14:1(9Z)/16:1(11Z)/20:0); CL(14:1(11Z)/14:1(9Z)/16:1(11Z)/20:1(11Z)); CL(14:1(11Z)/14:1(9Z)/16:1(11Z)/20:1(13Z)); CL(14:1(11Z)/14:1(9Z)/16:1(11Z)/22:0); CL(14:1(11Z)/14:1(9Z)/16:1(11Z)/22:1(11Z)); CL(14:1(11Z)/14:1(9Z)/16:1(11Z)/22:1(9Z)); CL(14:1(11Z)/14:1(9Z)/16:1(11Z)/24:0); CL(14:1(11Z)/14:1(9Z)/16:1(11Z)/24:1(11Z)); CL(14:1(11Z)/14:1(9Z)/16:1(11Z)/24:1(9Z)); CL(14:1(11Z)/14:1(9Z)/16:1(11Z)/26:0); CL(14:1(11Z)/14:1(9Z)/16:1(11Z)/26:1(11Z)); CL(14:1(11Z)/14:1(9Z)/16:1(11Z)/26:1(9Z)); CL(14:1(11Z)/14:1(9Z)/16:1(11Z)/28:0); CL(14:1(11Z)/14:1(9Z)/16:1(11Z)/28:1(11Z)); CL(14:1(11Z)/14:1(9Z)/16:1(11Z)/28:1(9Z)); CL(14:1(11Z)/14:1(9Z)/16:1(9Z)/18:0); CL(14:1(11Z)/14:1(9Z)/16:1(9Z)/18:1(11Z)); CL(14:1(11Z)/14:1(9Z)/16:1(9Z)/18:1(9Z)); CL(14:1(11Z)/14:1(9Z)/16:1(9Z)/20:0); CL(14:1(11Z)/14:1(9Z)/16:1(9Z)/20:1(11Z)); CL(14:1(11Z)/14:1(9Z)/16:1(9Z)/20:1(13Z)); CL(14:1(11Z)/14:1(9Z)/16:1(9Z)/22:0); CL(14:1(11Z)/14:1(9Z)/16:1(9Z)/22:1(11Z)); CL(14:1(11Z)/14:1(9Z)/16:1(9Z)/22:1(9Z)); CL(14:1(11Z)/14:1(9Z)/16:1(9Z)/24:0); CL(14:1(11Z)/14:1(9Z)/16:1(9Z)/24:1(11Z)); CL(14:1(11Z)/14:1(9Z)/16:1(9Z)/24:1(9Z)); CL(14:1(11Z)/14:1(9Z)/16:1(9Z)/26:0); CL(14:1(11Z)/14:1(9Z)/16:1(9Z)/26:1(11Z)); CL(14:1(11Z)/14:1(9Z)/16:1(9Z)/26:1(9Z)); CL(14:1(11Z)/14:1(9Z)/16:1(9Z)/28:0); CL(14:1(11Z)/14:1(9Z)/16:1(9Z)/28:1(11Z)); CL(14:1(11Z)/14:1(9Z)/16:1(9Z)/28:1(9Z)); CL(14:1(11Z)/14:1(9Z)/18:0/18:1(11Z)); CL(14:1(11Z)/14:1(9Z)/18:0/18:1(9Z)); CL(14:1(11Z)/14:1(9Z)/18:0/20:0); CL(14:1(11Z)/14:1(9Z)/18:0/20:1(11Z)); CL(14:1(11Z)/14:1(9Z)/18:0/20:1(13Z)); CL(14:1(11Z)/14:1(9Z)/18:0/22:0); CL(14:1(11Z)/14:1(9Z)/18:0/22:1(11Z)); CL(14:1(11Z)/14:1(9Z)/18:0/22:1(9Z)); CL(14:1(11Z)/14:1(9Z)/18:0/24:0); CL(14:1(11Z)/14:1(9Z)/18:0/24:1(11Z)); CL(14:1(11Z)/14:1(9Z)/18:0/24:1(9Z)); CL(14:1(11Z)/14:1(9Z)/18:0/26:0); CL(14:1(11Z)/14:1(9Z)/18:0/26:1(11Z)); CL(14:1(11Z)/14:1(9Z)/18:0/26:1(9Z)); CL(14:1(11Z)/14:1(9Z)/18:1(11Z)/20:0); CL(14:1(11Z)/14:1(9Z)/18:1(11Z)/20:1(11Z)); CL(14:1(11Z)/14:1(9Z)/18:1(11Z)/20:1(13Z)); CL(14:1(11Z)/14:1(9Z)/18:1(11Z)/22:0); CL(14:1(11Z)/14:1(9Z)/18:1(11Z)/22:1(11Z)); CL(14:1(11Z)/14:1(9Z)/18:1(11Z)/22:1(9Z)); CL(14:1(11Z)/14:1(9Z)/18:1(11Z)/24:0); CL(14:1(11Z)/14:1(9Z)/18:1(11Z)/24:1(11Z)); CL(14:1(11Z)/14:1(9Z)/18:1(11Z)/24:1(9Z)); CL(14:1(11Z)/14:1(9Z)/18:1(11Z)/26:0); CL(14:1(11Z)/14:1(9Z)/18:1(11Z)/26:1(11Z)); CL(14:1(11Z)/14:1(9Z)/18:1(11Z)/26:1(9Z)); CL(14:1(11Z)/14:1(9Z)/18:1(9Z)/20:0); CL(14:1(11Z)/14:1(9Z)/18:1(9Z)/20:1(11Z)); CL(14:1(11Z)/14:1(9Z)/18:1(9Z)/20:1(13Z)); CL(14:1(11Z)/14:1(9Z)/18:1(9Z)/22:0); CL(14:1(11Z)/14:1(9Z)/18:1(9Z)/22:1(11Z)); CL(14:1(11Z)/14:1(9Z)/18:1(9Z)/22:1(9Z)); CL(14:1(11Z)/14:1(9Z)/18:1(9Z)/24:0); CL(14:1(11Z)/14:1(9Z)/18:1(9Z)/24:1(11Z)); CL(14:1(11Z)/14:1(9Z)/18:1(9Z)/24:1(9Z)); CL(14:1(11Z)/14:1(9Z)/18:1(9Z)/26:0); CL(14:1(11Z)/14:1(9Z)/18:1(9Z)/26:1(11Z)); CL(14:1(11Z)/14:1(9Z)/18:1(9Z)/26:1(9Z)); CL(14:1(11Z)/14:1(9Z)/20:0/20:1(11Z)); CL(14:1(11Z)/14:1(9Z)/20:0/20:1(13Z)); CL(14:1(11Z)/14:1(9Z)/20:0/22:0); CL(14:1(11Z)/14:1(9Z)/20:0/22:1(11Z)); CL(14:1(11Z)/14:1(9Z)/20:0/22:1(9Z)); CL(14:1(11Z)/14:1(9Z)/20:0/24:0); CL(14:1(11Z)/14:1(9Z)/20:0/24:1(11Z)); CL(14:1(11Z)/14:1(9Z)/20:0/24:1(9Z)); CL(14:1(11Z)/14:1(9Z)/20:1(11Z)/22:0); CL(14:1(11Z)/14:1(9Z)/20:1(11Z)/22:1(11Z)); CL(14:1(11Z)/14:1(9Z)/20:1(11Z)/22:1(9Z)); CL(14:1(11Z)/14:1(9Z)/20:1(11Z)/24:0); CL(14:1(11Z)/14:1(9Z)/20:1(11Z)/24:1(11Z)); CL(14:1(11Z)/14:1(9Z)/20:1(11Z)/24:1(9Z)); CL(14:1(11Z)/14:1(9Z)/20:1(13Z)/22:0); CL(14:1(11Z)/14:1(9Z)/20:1(13Z)/22:1(11Z)); CL(14:1(11Z)/14:1(9Z)/20:1(13Z)/22:1(9Z)); CL(14:1(11Z)/14:1(9Z)/20:1(13Z)/24:0); CL(14:1(11Z)/14:1(9Z)/20:1(13Z)/24:1(11Z)); CL(14:1(11Z)/14:1(9Z)/20:1(13Z)/24:1(9Z)); CL(14:1(11Z)/14:1(9Z)/22:0/22:1(11Z)); CL(14:1(11Z)/14:1(9Z)/22:0/22:1(9Z)); CL(14:1(11Z)/15:0/15:0/16:0); CL(14:1(11Z)/15:0/15:0/16:1(11Z)); CL(14:1(11Z)/15:0/15:0/16:1(9Z)); CL(14:1(11Z)/15:0/15:0/18:0); CL(14:1(11Z)/15:0/15:0/18:1(11Z)); CL(14:1(11Z)/15:0/15:0/18:1(9Z)); CL(14:1(11Z)/15:0/15:0/20:0); CL(14:1(11Z)/15:0/15:0/20:1(11Z)); CL(14:1(11Z)/15:0/15:0/20:1(13Z)); CL(14:1(11Z)/15:0/15:0/22:0); CL(14:1(11Z)/15:0/15:0/22:1(11Z)); CL(14:1(11Z)/15:0/15:0/22:1(9Z)); CL(14:1(11Z)/15:0/15:0/24:0); CL(14:1(11Z)/15:0/15:0/24:1(11Z)); CL(14:1(11Z)/15:0/15:0/24:1(9Z)); CL(14:1(11Z)/15:0/15:0/26:0); CL(14:1(11Z)/15:0/15:0/26:1(11Z)); CL(14:1(11Z)/15:0/15:0/26:1(9Z)); CL(14:1(11Z)/15:0/15:0/28:0); CL(14:1(11Z)/15:0/15:0/28:1(11Z)); CL(14:1(11Z)/15:0/15:0/28:1(9Z)); CL(14:1(11Z)/15:0/15:1(11Z)/16:0); CL(14:1(11Z)/15:0/15:1(11Z)/16:1(11Z)); CL(14:1(11Z)/15:0/15:1(11Z)/16:1(9Z)); CL(14:1(11Z)/15:0/15:1(11Z)/18:0); CL(14:1(11Z)/15:0/15:1(11Z)/18:1(11Z)); CL(14:1(11Z)/15:0/15:1(11Z)/18:1(9Z)); CL(14:1(11Z)/15:0/15:1(11Z)/20:0); CL(14:1(11Z)/15:0/15:1(11Z)/20:1(11Z)); CL(14:1(11Z)/15:0/15:1(11Z)/20:1(13Z)); CL(14:1(11Z)/15:0/15:1(11Z)/22:0); CL(14:1(11Z)/15:0/15:1(11Z)/22:1(11Z)); CL(14:1(11Z)/15:0/15:1(11Z)/22:1(9Z)); CL(14:1(11Z)/15:0/15:1(11Z)/24:0); CL(14:1(11Z)/15:0/15:1(11Z)/24:1(11Z)); CL(14:1(11Z)/15:0/15:1(11Z)/24:1(9Z)); CL(14:1(11Z)/15:0/15:1(11Z)/26:0); CL(14:1(11Z)/15:0/15:1(11Z)/26:1(11Z)); CL(14:1(11Z)/15:0/15:1(11Z)/26:1(9Z)); CL(14:1(11Z)/15:0/15:1(11Z)/28:0); CL(14:1(11Z)/15:0/15:1(11Z)/28:1(11Z))